BAI1-associated protein 2-like protein 1
KEGG ortholog K20127
Symbol: BAIAP2L1, IRTKS

## Pathways
  Pathogenic Escherichia coli infection (map05130)

## Functional classification
  KEGG Orthology (KO) > Brite Hierarchies > Protein families: genetic information processing > Membrane trafficking
  Membrane trafficking > Endocytosis > Bin/Amphiphysin/Rvs (BAR) family proteins > I-BAR proteins

## Genes in model organisms
  Homo sapiens (human): BAIAP2L1
  Mus musculus (house mouse): Baiap2l1
  Rattus norvegicus (rat): Baiap2l1
  Danio rerio (zebrafish): baiap2l1a, baiap2l1b

## Cross-references
  GO: 0008093

## References
  Millard TH et al. Characterisation of IRTKS, a novel IRSp53/MIM family actin regulator with distinct filament bundling properties. J Cell Sci 120:1663-72 (2007) doi:10.1242/jcs.001776
